MNXR153421: TRANS-RXN0-448.cp

Reaction: 1-deoxy-D-xylulose (MNXM732962) [side 1] = 1-deoxy-D-xylulose (MNXM732962) [side 2]
Mass and charge balanced. Transport between compartments.
Compounds:
- 1-deoxy-D-xylulose (MNXM732962; chebi:28354), C5H10O4, charge 0, SMILES CC(=O)[C@@H](O)[C@H](O)CO

The same reaction in each source database:
- MetaCyc TRANS-RXN0-448: 1-deoxy-D-xylulose [outside] => 1-deoxy-D-xylulose [inside]
- Rhea 28446: 1-deoxy-D-xylulose(in) = 1-deoxy-D-xylulose(out)
- ModelSEED rxn29182 (TRANS-RXN0-448.cp): 1-Deoxy-D-xylulose [outside] = 1-Deoxy-D-xylulose [inside]
